GLE1 (GLE1 RNA export mediator homolog (yeast))
Signalling relations curated in SPIKE. Organism: Homo sapiens.

Interacts with: EIF3F (IP) [PMID 18724935]; NUP155 (IP) [PMID 16189514]